Organism: Rattus norvegicus
Source: UbiBrowser, known E3 ligase substrates

Substrates (6):
- Fgfr1 (Fibroblast growth factor receptor 1): PMID 22199232
- Fgfr4 (fibroblast growth factor receptor 4): PMID 22199232
- Il2 (interleukin 2): PMID 30021515
- Pdgfra (platelet derived growth factor receptor alpha): PMID 22199232
- Pdgfrb (platelet derived growth factor receptor beta): PMID 22199232
- Sorbs2 (sorbin and SH3 domain containing 2): PMID 22199232

E3 family: RING
E3 ubiquitin ligase: Cbl (Cbl proto-oncogene)
